Scmh1: innate immunity interactions
Curated in InnateDB. Organism: Mus musculus.

Sox2 interacts with Scmh1 (physical association; Scmh1 dna). chromatin immunoprecipitation assay, squamous epithelial cell, squamous cell carcinoma cell, PMID 24909994